# RUNX1T1 (RUNX1 partner transcriptional co-repressor 1)

Organism: Homo sapiens
Source: TRRUST v2
Content: regulatory links found by sentence-based text mining and checked by hand

Targets, direction not stated (1):
- IL3 (interleukin 3): PMID 15735013
